LDB18 (SGD:S000003972)
GO-CAM causal activity model. Organism: Saccharomyces cerevisiae S288C.

Annotated activities:
- LDB18 has no recorded molecular function [GO_REF:0000015]
- LDB18 acts in establishment of mitotic spindle orientation [PMID 18245366]
Other statements:
- LDB18 (part of dynactin complex) [PMID 18245366]